Reaction: FMNH2 + 4-Chloro-2-Oxobenzeneacetic acid = FMN + NOA 459119
Not balanced or not checked.
Compounds:
- FMNH2 (MNXM1107623; chebi:57618), C17H21N4O9P, charge -2, SMILES CC1=C(C)C=C2C(=C1)NC1=C(NC(=O)NC1=O)N2C[C@H](O)[C@H](O)[C@H](O)COP(=O)([O-])[O-]
- 4-Chloro-2-Oxobenzeneacetic acid (MNXM164292; sabiorkM:20009), C8H7ClO3, charge 0, SMILES O=C(O)CC1=C(O)C=C(Cl)C=C1
- FMN (MNXM1364147; chebi:17621), C17H21N4O9P, charge 0, SMILES CC1=C(C)C=C2C(=C1)N=C1C(=O)NC(=O)N=C1N2C[C@H](O)[C@H](O)[C@H](O)COP(=O)(O)O
- NOA 459119 (MNXM166338; envipathM:d817c31c-d879-44c8-913d-2963d42f8203/compound/3052b976-0c92-4d38-b6f6-e5eb89a147ab), C8H7ClO3, charge 0, SMILES O=C(O)C(O)C1=CC=C(Cl)C=C1

The same reaction in each source database:
- SABIO-RK: Riboflavin-5-phosphate + 4-Chloromandelate = Reduced FMN + 4-Chloro-2-Oxobenzeneacetic acid

Names: (S)-mandelate dehydrogenase
EC numbers: 1.1.99.31 ((S)-mandelate dehydrogenase)
Source identifiers: SABIO-RK 6613
MetaNetX MNXR132819
